References for The PTS Glucose-Glucoside (Glc) Family (TC 4.A.1)

Carmona, S.B., F. Moreno, F. Bolívar, G. Gosset, and A. Escalante. (2015). Inactivation of the PTS as a Strategy to Engineer the Production of Aromatic Metabolites in Escherichia coli. J. Mol. Microbiol. Biotechnol. 25: 195-208.
Chen, C., G. Zhao, W. Chen, and B. Guo. (2015). Metabolism of Fructooligosaccharides in Lactobacillus plantarum ST-III via Differential Gene Transcription and Alteration of Cell Membrane Fluidity. Appl. Environ. Microbiol. 81: 7697-7707.
Chen, Y., J. Reizer, M.H. Saier, Jr, W.J. Fairbrother, and P.E. Wright. (1993). Mapping of the binding interfaces of the proteins of the bacterial phosphotransferase system, HPr and IIAglc. Biochemistry 32: 32-37.
Christiansen, I. and W. Hengstenberg. (1999). Staphylococcal phosphoenolpyruvate-dependent phosphotransferase system--two highly similar glucose permeases in Staphylococcus carnosus with different glucoside specificity: protein engineering in vivo? Microbiology 145(Pt10): 2881-2889.
Cote, C.K. and A.L. Honeyman. (2003). The LicT protein acts as both a positive and a negative regulator of loci within the bgl regulon of Streptooccus mutans. Microbiology 149: 1333-1340.
Cote, C.K., D. Cvitkovitch, A.S. Bleiweis, and A.L. Honeyman. (2000). A novel β-glucoside-specific PTS locus from Streptococcus mutans that is not inhibited by glucose. Microbiology 146: 1555-1563.
Dahl, U., T. Jaeger, B.T. Nguyen, J.M. Sattler, and C. Mayer. (2004). Identification of a phosphotransferase system of Escherichia coli required for growth on N-acetylmuramic acid. J. Bacteriol. 186: 2385-2392.
Decker, K., F. Gerhardt, and W. Boos. (1999). The role of the trehalose system in regulating the maltose regulon of Escherichia coli. Mol. Microbiol. 32: 777-788.
Desai, S.K., K. Nandimath, and S. Mahadevan. (2010). Diverse pathways for salicin utilization in Shigella sonnei and Escherichia coli carrying an impaired bgl operon. Arch. Microbiol. 192: 821-833.
Eberstadt, M., S.G. Grdadolnik, G. Gemmecker, H. Kessler, A. Buhr, and B. Erni. (1996). Solution structure of the IIB domain of the glucose transporter of Escherichia coli. Biochemistry 35: 11286-11292.
Ells, T.C. and L. Truelstrup Hansen. (2011). Increased thermal and osmotic stress resistance in Listeria monocytogenes 568 grown in the presence of trehalose due to inactivation of the phosphotrehalase-encoding gene treA. Appl. Environ. Microbiol. 77: 6841-6851.
Engels, V., and V.F. Wendisch. (2007). The DeoR-type regulator SugR represses expression of ptsG in Corynebacterium glutamicum. J. Bacteriol. 189: 2955-2966.
Francl, A.L., T. Thongaram, and M.J. Miller. (2010). The PTS transporters of Lactobacillus gasseri ATCC 33323. BMC Microbiol 10: 77.
Freeman, M.J., N.J. Eral, and J.D. Sauer. (2025). Listeria monocytogenes requires phosphotransferase systems to facilitate intracellular growth and virulence. PLoS Pathog 21: e1012492.
Gao, Y., X. Zhou, M.M. Zhang, Y.J. Liu, X.P. Guo, C.R. Lei, W.J. Li, and D. Lu. (2021). Response characteristics of the membrane integrity and physiological activities of the mutant strain Y217 under exogenous butanol stress. Appl. Microbiol. Biotechnol. 105: 2455-2472.
Gordon, N., R. Rosenblum, A. Nussbaum-Shochat, E. Eliahoo, and O. Amster-Choder. (2015). A Search for Ribonucleic Antiterminator Sites in Bacterial Genomes: Not Only Antitermination? J. Mol. Microbiol. Biotechnol. 25: 143-153.
Hurley, J.H., H.R. Faber, D. Worthylake, N.D. Meadow, S. Roseman, D.W. Pettigrew, and S.J. Remington. (1993). Structure of the regulatory complex of Escherichia coli IIIGlc with glycerol kinase. Science 259: 673-677.
Jeckelmann, J.M. and B. Erni. (2020). Transporters of glucose and other carbohydrates in bacteria. Pflugers Arch. [Epub: Ahead of Print]
Johnson, D.A., S.G. Tetu, K. Phillippy, J. Chen, Q. Ren, and I.T. Paulsen. (2008). High-throughput phenotypic characterization of Pseudomonas aeruginosa membrane transport genes. PLoS Genet 4: e1000211.
Joyet, P., H. Bouraoui, F.M. Aké, M. Derkaoui, A.C. Zébré, T.N. Cao, M. Ventroux, S. Nessler, M.F. Noirot-Gros, J. Deutscher, and E. Milohanic. (2013). Transcription regulators controlled by interaction with enzyme IIB components of the phosphoenolpyruvate: sugar phosphotransferase system. Biochim. Biophys. Acta. 1834: 1415-1424.
Kalbermatter, D., P.L. Chiu, J.M. Jeckelmann, Z. Ucurum, T. Walz, and D. Fotiadis. (2017). Electron crystallography reveals that substrate release from the PTS IIC glucose transporter is coupled to a subtle conformational change. J Struct Biol. [Epub: Ahead of Print]
Kawamoto, H., T. Morita, A. Shimizu, T. Inada, and H. Aiba. (2005). Implication of membrane localization of target mRNA in the action of a small RNA: mechanism of post-transcriptional regulation of glucose transporter in Escherichia coli. Genes Dev. 19: 328-338.
Khajanchi, B.K., E. Odeh, L. Gao, M.B. Jacobs, M.T. Philipp, T. Lin, and S.J. Norris. (2016). Phosphoenolpyruvate Phosphotransferase System Components Modulate Gene Transcription and Virulence of Borrelia burgdorferi. Infect. Immun. 84: 754-764.
Kotrba, P., M. Inui, and H. Yukawa. (2003). A single V317A or V317M substitution in Enzyme II of a newly identified β-glucoside phosphotransferase and utilization system of Corynebacterium glutamicum R extends its specificity towards cellobiose. Microbiology 149: 1569-1580.
Liao, D.I., G. Kapadia, P. Reddy, M.H. Saier, Jr., J. Reizer, and O. Herzberg. (1991). The structure of the IIA domain of the glucose permease of Bacillus subtilisat a 2.2-Å resolution. Biochemistry 30: 9583-9594.
Lloyd, C.R., S. Park, J. Fei, and C.K. Vanderpool. (2017). The Small Protein SgrT Controls Transport Activity of the Glucose-Specific Phosphotransferase System. J. Bacteriol. 199:.
Magacz, M., S. Alatorre-Santamaría, K. Kędziora, K. Klasa, P. Mamica, W. Pepasińska, M. Lebiecka, D. Kościelniak, E. Pamuła, and W. Krzyściak. (2023). Modified Lactoperoxidase System as a Promising Anticaries Agent: In Vitro Studies on Biofilms. Int J Mol Sci 24:.
Mazé, A., M. O''Connell-Motherway, G.F. Fitzgerald, J. Deutscher, and D. van Sinderen. (2007). Identification and characterization of a fructose phosphotransferase system in Bifidobacterium breve UCC2003. Appl. Environ. Microbiol. 73: 545-553.
McCoy, J.G., Z. Ren, V. Stanevich, J. Lee, S. Mitra, E.J. Levin, S. Poget, M. Quick, W. Im, and M. Zhou. (2016). The Structure of a Sugar Transporter of the Glucose EIIC Superfamily Provides Insight into the Elevator Mechanism of Membrane Transport. Structure 24: 956-964.
Mitchell, W.J. (2015). The Phosphotransferase System in Solventogenic Clostridia. J. Mol. Microbiol. Biotechnol. 25: 129-142.
Morabbi Heravi, K. and J. Altenbuchner. (2018). Cross Talk among Transporters of the Phosphoenolpyruvate-Dependent Phosphotransferase System in Bacillus subtilis. J. Bacteriol. 200:.
Nguyen, T.X., M.R. Yen, R.D. Barabote, and M.H. Saier, Jr. (2006). Topological predictions for integral membrane permeases of the phosphoenolpyruvate:sugar phosphotransferase system. J. Mol. Microbiol. Biotechnol. 11: 345-360.
Nothaft, H., S. Rigali, B. Boomsma, M. Swiatek, K.J. McDowall, G.P. van Wezel, and F. Titgemeyer. (2010). The permease gene nagE2 is the key to N-acetylglucosamine sensing and utilization in Streptomyces coelicolor and is subject to multi-level control. Mol. Microbiol. 75: 1133-1144.
Pickering, B.S., J.E. Lopilato, D.R. Smith, and P.I. Watnick. (2014). The transcription factor Mlc promotes Vibrio cholerae biofilm formation through repression of phosphotransferase system components. J. Bacteriol. 196: 2423-2430.
Pikis, A., S. Hess, I. Arnold, B. Erni, and J. Thompson. (2006). Genetic requirements for growth of Escherichia coli K12 on methyl-α-D-glucopyranoside and the five α-D-glucosyl-D-fructose isomers of sucrose. J. Biol. Chem. 281: 17900-17908.
Pikis, A., S. Immel, S.A. Robrish, and J. Thompson. (2002). Metabolism of sucrose and its five isomers by Fusobacterium mortiferum. Microbiology 148: 843-852.
Plumbridge, J. (2002). Regulation of gene expression in the PTS in Escherichia coli: the role and interactions of Mlc. Curr. Opin. Microbiol. 5: 187-193.
Plumbridge, J. (2015). Regulation of the Utilization of Amino Sugars by Escherichia coli and Bacillus subtilis : Same Genes, Different Control. J. Mol. Microbiol. Biotechnol. 25: 154-167.
Postma, P.W., J.W. Lengeler, and G.R. Jacobson. (1996). Phosphoenolpyruvate:carbohydrate phosphotransferase systems. In: F.C. Neidhardt (ed.), Escherichia coli and Salmonella: Cellular and Molecular Biology, Vol. 1, 2nd ed. Washington, DC: ASM Press, pp. 1149-1174.
Reidl, J. and W. Boos. (1991). The malX malY operon of Escherichia coli encodes a novel enzyme II of the phosphotransferase system recognizing glucose and maltose and an enzyme abolishing the endogenous induction of the maltose system. J. Bacteriol. 173: 4862-4876.
Reizer, J., I.T. Paulsen, A. Reizer, F. Titgemeyer, and M.H. Saier, Jr. (1996). Novel phosphotransferase system genes revealed by bacterial genome analysis: the complete complement of pts genes in Mycoplasma genitalium. Microbial Comp. Genomics 1: 151-164.
Reizer, J., S. Bachem, A. Reizer, M. Arnaud, M.H. Saier, Jr., and J. Stülke. (1999). Novel phosphotransferase system genes revealed by genome analysis – the complete complement of PTS proteins encoded within the genome of Bacillus subtilis Microbiology 145: 3419-3429.
Reizer, J., V. Michotey, A. Reizer, and M.H. Saier, Jr. (1994). Novel phototransferase system genes revealed by bacterial genome analysis: unique, putative fructose- and glucoside-specific systems. Prot. Sci. 3: 440-450.
Ren, Z., J. Lee, M.M. Moosa, Y. Nian, L. Hu, Z. Xu, J.G. McCoy, A.C.M. Ferreon, W. Im, and M. Zhou. (2018). Structure of an EIIC sugar transporter trapped in an inward-facing conformation. Proc. Natl. Acad. Sci. USA 115: 5962-5967.
Robillard, G.T. and J. Broos. (1999). Structure/function studies on the bacterial carbohydrate transporters, enzymes II, of the phosphoenolpyruvate-dependent phosphotransferase system. Biochim. Biophys. Acta 1422: 73-104.
Roth, P. and D. Fotiadis. (2025). Cryo-EM structure of a phosphotransferase system glucose transporter stalled in an intermediate conformation. J Struct Biol X 11: 100124.
Saito, A. and H. Schrempf. (2004). Mutational analysis of the binding affinity and transport activity for N-acetylglucosamine of the novel ABC transporter Ngc in the chitin-degrader Streptomyces olivaceoviridis. Mol. Genet. Genomics 271: 545-553.
Schöck, F. and M.K. Dahl. (1996). Analysis of DNA flanking the treA gene of Bacillus subtilis reveals genes encoding a putative specific enzyme IITre and a potential regulator of the trehalose operon. Gene 175: 59-63.
Shelburne, S.A., 3rd, D.B. Keith, M.T. Davenport, N. Horstmann, R.G. Brennan, and J.M. Musser. (2008). Molecular characterization of group A Streptococcus maltodextrin catabolism and its role in pharyngitis. Mol. Microbiol. 69: 436-452.
Steen, J.A., N. Bohlke, C.E. Vickers, and L.K. Nielsen. (2014). The trehalose phosphotransferase system (PTS) in E. coli W can transport low levels of sucrose that are sufficient to facilitate induction of the csc sucrose catabolism operon. PLoS One 9: e88688.
Thompson, J. and A. Pikis. (2012). Metabolism of sugars by genetically diverse species of oral Leptotrichia. Mol Oral Microbiol 27: 34-44.
Tortosa, P. and D. Le Coq. (1995). A ribonucleic antiterminator sequence (RAT) and a distant palindrome are both involved in sucrose induction of the Bacillus subtilis sacXY regulatory operon. Microbiology 141(Pt11): 2921-2927.
Ujiie, H., T. Matsutani, H. Tomatsu, A. Fujihara, C. Ushida, Y. Miwa, Y. Fujita, H. Himeno, and A. Muto. (2009). Trans-translation is involved in the CcpA-dependent tagging and degradation of TreP in Bacillus subtilis. J Biochem 145: 59-66.
Vargas-Tah, A., L.M. Martínez, G. Hernández-Chávez, M. Rocha, A. Martínez, F. Bolívar, and G. Gosset. (2015). Production of cinnamic and p-hydroxycinnamic acid from sugar mixtures with engineered Escherichia coli. Microb Cell Fact 14: 6.
Vastermark, A. and M.H. Saier, Jr. (2016). Time to Stop Holding the Elevator: A New Piece of the Transport Protein Mechanism Puzzle. Structure 24: 845-846.
Wang, F., X. Xiao, A. Saito, and H. Schrempf. (2002). Streptomyces olivaceoviridis possesses a phosphotransferase system that mediates specific, phosphoenolpyruvate-dependent uptake of N-acetylglucosamine. Mol. Genet. Genomics 268: 344-351.
Wang, Z., D. Xie, T. Huang, S. Wei, C. Liang, N. Li, and J. Liu. (2025). De Novo Biosynthesis of d-Allitol from Sucrose via Engineered Modular Metabolic Pathways. J Agric Food Chem 73: 16384-16392.
Webb, A.J., K.A. Homer, and A.H. Hosie. (2007). A phosphoenolpyruvate-dependent phosphotransferase system is the principal maltose transporter in Streptococcus mutans. J. Bacteriol. 189: 3322-3327.
Yagur-Kroll, S., A. Ido, and O. Amster-Choder. (2009). Spatial arrangement of the β-glucoside transporter from Escherichia coli. J. Bacteriol. 191: 3086-3094.
Yamamoto, H., M. Serizawa, J. Thompson, and J. Sekiguchi. (2001). Regulation of the glv operon in Bacillus subtilis: YfiA (GlvR) is a positive regulator of the operon that is repressed through CcpA and cre. J. Bacteriol. 183: 5110-5121.
Zheng, L.J., J.J. Xu, S.H. Huang, X.Y. Wen, L. Shi, G.J. Zeng, H. Zheng, L.H. Fan, and Q. Guo. (2025). Improvement of d-Allulose Synthesis from Sucrose through Dual PTS-Dependent Transport in Engineered. J Agric Food Chem 73: 18889-18898.
Zurbriggen, A., P. Schneider, P. Bähler, U. Baumann, and B. Erni. (2010). Expression, purification, crystallization and preliminary X-ray analysis of the EIICGlc domain of the Escherichia coli glucose transporter. Acta Crystallogr Sect F Struct Biol Cryst Commun 66: 684-688.